Pathway: 7-cyano-7-deazaguanine biosynthesis
Organism: Erythrobacter litoralis (strain HTCC2594)

Class: Purine metabolism

Member: 7-cyano-7-deazaguanine synthase, gene queC (ELI_13935), UniProt Q2N612, EC 6.3.4.20
  7-carboxy-7-carbaguanine + NH4(+) + 2 ATP => 7-cyano-7-carbaguanine + 2 AMP + 2 diphosphate + 2 H(+) [RHEA:27982]
  7-carboxy-7-carbaguanine + ATP + H(+) => 7-carboxyadenylyl-7-carbaguanine + diphosphate [RHEA:85175]
  7-carboxyadenylyl-7-carbaguanine + NH4(+) => 7-amido-7-carbaguanine + AMP + 2 H(+) [RHEA:85179]
  7-amido-7-carbaguanine + ATP => 7-iminomethyladenylyl-7-carbaguanine + diphosphate [RHEA:85183]
  7-iminomethyladenylyl-7-carbaguanine => 7-cyano-7-carbaguanine + AMP + H(+) [RHEA:85187]
  Cofactors: Zn(2+)
  Function: Catalyzes the ATP-dependent conversion of 7-carboxy-7-deazaguanine (CDG) to 7-cyano-7-deazaguanine (preQ(0)).
  Evidence for the pathway: by sequence model
